Genetic manipulations in yeast enabling selective production of MCFOHs
Engineering carboxylic acid reductase for selective synthesis of medium-chain fatty alcohols in yeast. Yating Hu, et al. Proc Natl Acad Sci U S A. 2020 Sep 15;117(37):22974-22983. PMC7502760, Fig. 1

Overview of genetic manipulations in yeast enabling selective production of MCFOHs. (A) Schematic illustration of the pathway engineering strategies in background strain ZWE243. AnACL, ATP-citrate lyase from Aspergillus nidulans; Ctp1, mitochondrial citrate transporter; FAS*, engineered endogenous fatty acid synthase for MCFAs production; Hfd1, aldehyde dehydrogenase; ′Mdh3, malate dehydrogenase without peroxisomal signal; MmACL, ATP-citrate lyase from Mus musculus; MmCAR, carboxylic acid reductase from Mycobacterium marinum; NpgA, phosphopantetheinyl transferase from Aspergillus nidulans; Pox1, fatty acyl-CoA oxidase; RtME, malic enzyme from Rhodosporidium toruloides; . The genes encoding ′Mdh3, RtME, MmACL, AnACL, and Ctp1 were overexpressed to increase the acetyl-CoA supply, and POX1 and HFD1 genes were deleted to avoid reverse reactions. R represents C3–C9. (B) MmCAR was modified using diverse approaches. A domain (residues 88 to 541); PCP domain (residues 651 to 728); R domain (residues 731 to 1,174). (C) The predicted MCFA transporter gene TPO1 was deleted to prevent the secretion of MCFAs.
